# TENM1 (teneurin transmembrane protein 1)

Organism: Homo sapiens
Source: CollecTRI2
Regulator class: candidate transcription cofactor
Content: signed links from curated resources and from text mining of abstracts (ExTRI2); counts in brackets are statements of an increase or a decrease

Activated targets (72):
- PTRH2 (peptidyl-tRNA hydrolase 2): ExTRI2; PMID 23955799
- VIM (vimentin): ExTRI2; PMID 36213468, 31043817
- IL17A (interleukin 17A): ExTRI2; PMID 35620403
- UCA1 (urothelial cancer associated 1): ExTRI2; PMID 26885155
- NME1 (NME/NM23 nucleoside diphosphate kinase 1): ExTRI2; PMID 8293386
- IL6 (interleukin 6): ExTRI2; PMID 26082901
- MET (MET proto-oncogene, receptor tyrosine kinase): ExTRI2; PMID 24393368
- MYC (MYC proto-oncogene, bHLH transcription factor): ExTRI2; PMID 3019219
- PTOV1 (PTOV1 extended AT-hook containing adaptor protein): ExTRI2; PMID 28651486
- EGFR (epidermal growth factor receptor): ExTRI2; PMID 16360397
- MIF (macrophage migration inhibitory factor): ExTRI2; PMID 34416845
- CLDN4 (claudin 4): ExTRI2; PMID 22993603
- IGF2 (insulin like growth factor 2): ExTRI2; PMID 24706416
- COL5A2 (collagen type V alpha 2 chain): ExTRI2; PMID 31486138
- SNRPB (small nuclear ribonucleoprotein polypeptides B and B1): ExTRI2; PMID 36275630
- MIR212 (microRNA 212): ExTRI2; PMID 31608838
- BIRC3 (baculoviral IAP repeat containing 3): ExTRI2; PMID 32908506
- COL10A1 (collagen type X alpha 1 chain): ExTRI2; PMID 31486138
- MMP13 (matrix metallopeptidase 13): ExTRI2; PMID 37489792
- PRKAA1 (protein kinase AMP-activated catalytic subunit alpha 1): ExTRI2; PMID 37482545
- VASN (vasorin): ExTRI2; PMID 35233325
- VEGFA (vascular endothelial growth factor A): ExTRI2; PMID 35620403
- HAGLROS (HAGLR opposite strand lncRNA): ExTRI2; PMID 30840263
- ERBB4 (erb-b2 receptor tyrosine kinase 4): ExTRI2; PMID 26254096
- DDC (dopa decarboxylase): ExTRI2; PMID 23083099
- FLNA (filamin A): ExTRI2; PMID 22698694
- CHID1 (chitinase domain containing 1): ExTRI2; PMID 35932496
- JAK1 (Janus kinase 1): ExTRI2; PMID 31790361
- TSPEAR (thrombospondin type laminin G domain and EAR repeats): ExTRI2; PMID 38213725
- ERCC1 (ERCC excision repair 1, endonuclease non-catalytic subunit): ExTRI2; PMID 31521181
- DKK1 (dickkopf Wnt signaling pathway inhibitor 1): ExTRI2; PMID 26522305
- ACTA1 (actin alpha 1, skeletal muscle): ExTRI2; PMID 31325233
- CCNB1 (cyclin B1): ExTRI2; PMID 33996604
- SOD1 (superoxide dismutase 1): ExTRI2; PMID 17900539, 32994983
- SATB1 (SATB homeobox 1): ExTRI2 (2 up, 0 down); PMID 24971456, 19642980
- CENPA (centromere protein A): ExTRI2; PMID 32337237
- CUBN (cubilin): ExTRI2; PMID 33235183
- CCAT2 (colon cancer associated transcript 2): ExTRI2; PMID 25919911
- ABCB10 (ATP binding cassette subfamily B member 10): ExTRI2; PMID 32572924
- FST (follistatin): ExTRI2 (2 up, 0 down); PMID 30377409
- ICAM1 (intercellular adhesion molecule 1): ExTRI2; PMID 9252723
- PAX6 (paired box 6): ExTRI2; PMID 26738864
- ERBB3 (erb-b2 receptor tyrosine kinase 3): ExTRI2; PMID 26254096
- PLCG1 (phospholipase C gamma 1): ExTRI2; PMID 32210730
- FABP5 (fatty acid binding protein 5): ExTRI2; PMID 23327868
- PDRG1 (p53 and DNA damage regulated 1): ExTRI2; PMID 31882431
- CAV1 (caveolin 1): ExTRI2; PMID 22159333
- STMN1 (stathmin 1): ExTRI2; PMID 22698694
- MITF (melanocyte inducing transcription factor): ExTRI2; PMID 25648896
- CCT5 (chaperonin containing TCP1 subunit 5): ExTRI2; PMID 34522182
- MMP14 (matrix metallopeptidase 14): ExTRI2; PMID 23281640
- MIR34A (microRNA 34a): ExTRI2; PMID 22562822
- TNF (tumor necrosis factor): ExTRI2; PMID 9150900
- BIRC2 (baculoviral IAP repeat containing 2): ExTRI2; PMID 32908506
- MMP2 (matrix metallopeptidase 2): ExTRI2 (3 up, 0 down); PMID 11578812, 23281640
- ETV4 (ETS variant transcription factor 4): ExTRI2; PMID 37489792
- EFNB2 (ephrin B2): ExTRI2; PMID 16360397
- LINC00355 (long independently transcribed non-coding RNA 355): ExTRI2; PMID 34641698
- FOXP3 (forkhead box P3): ExTRI2 (2 up, 0 down); PMID 20221638, 17653902
- TBK1 (TANK binding kinase 1): ExTRI2; PMID 33679751
- CCNA2 (cyclin A2): ExTRI2; PMID 33996604
- MIR96 (microRNA 96): ExTRI2; PMID 27044381
- CP (ceruloplasmin): ExTRI2; PMID 6943365
- RHOA (ras homolog family member A): ExTRI2 (2 up, 0 down); PMID 27641332
- FGFR3 (fibroblast growth factor receptor 3): ExTRI2; PMID 36675289
- COL3A1 (collagen type III alpha 1 chain): ExTRI2; PMID 31486138
- CCNF (cyclin F): ExTRI2; PMID 33996604
- UCHL1 (ubiquitin C-terminal hydrolase L1): ExTRI2; PMID 35116879
- EZH2 (enhancer of zeste 2 polycomb repressive complex 2 subunit): ExTRI2; PMID 31289569
- CBX8 (chromobox 8): ExTRI2; PMID 37709991
- KDM1A (lysine demethylase 1A): ExTRI2; PMID 23314859
- GPNMB (glycoprotein nmb): ExTRI2; PMID 25648896

Repressed targets (20):
- NRN1 (neuritin 1): ExTRI2; PMID 35116991
- WNT5A (Wnt family member 5A): ExTRI2; PMID 24833087
- SHH (sonic hedgehog signaling molecule): ExTRI2; PMID 22941587
- DOK2 (docking protein 2): ExTRI2; PMID 24829863
- CDH1 (cadherin 1): ExTRI2 (0 up, 3 down); PMID 37370870, 36213468, 23314859
- DOK6 (docking protein 6): ExTRI2; PMID 24829863
- MIR381 (microRNA 381): ExTRI2; PMID 36475295
- MIR210 (microRNA 210): ExTRI2; PMID 28745794
- OTUD7B (OTU deubiquitinase 7B): ExTRI2; PMID 25638165
- CXCL12 (C-X-C motif chemokine ligand 12): ExTRI2; PMID 25220301
- CXCR2 (C-X-C motif chemokine receptor 2): ExTRI2; PMID 34999169
- PTK2B (protein tyrosine kinase 2 beta): ExTRI2; PMID 15968315
- HMGCS2 (3-hydroxy-3-methylglutaryl-CoA synthase 2): ExTRI2; PMID 34260294
- KISS1 (KiSS-1 metastasis suppressor): ExTRI2 (2 up, 2 down); PMID 16320113, 20392988, 18844032
- PRNP (prion protein (Kanno blood group)): ExTRI2; PMID 27313789
- CRY1 (cryptochrome circadian regulator 1): ExTRI2; PMID 29958276
- SPOP (speckle type BTB/POZ protein): ExTRI2; PMID 25204354
- BDNF (brain derived neurotrophic factor): ExTRI2; PMID 22209827
- ANTXR2 (ANTXR cell adhesion molecule 2): ExTRI2; PMID 24667935
- CDKN1A (cyclin dependent kinase inhibitor 1A): ExTRI2; PMID 10070887

Targets with no sign in the literature, given a positive sign by the database's default rules (33):
- FDX1 (ferredoxin 1): ExTRI2; PMID 36105937
- EIF3A (eukaryotic translation initiation factor 3 subunit A): ExTRI2; PMID 9043025
- CLDN6 (claudin 6): ExTRI2; PMID 35848474
- P4HB (prolyl 4-hydroxylase subunit beta): ExTRI2; PMID 32903592
- SH3GLB1 (SH3 domain containing GRB2 like, endophilin B1): ExTRI2; PMID 24175288
- CD274 (CD274 molecule): ExTRI2; PMID 37999119
- TEAD4 (TEA domain transcription factor 4): ExTRI2; PMID 35124548
- NKILA (NF-kappaB interacting lncRNA): ExTRI2; PMID 31430288
- CEACAM3 (CEA cell adhesion molecule 3): ExTRI2; PMID 18613372
- SPARC (secreted protein acidic and cysteine rich): ExTRI2; PMID 36245823
- GDF15 (growth differentiation factor 15): ExTRI2; PMID 35571741
- MIR152 (microRNA 152): ExTRI2; PMID 27784461
- CDKL2 (cyclin dependent kinase like 2): ExTRI2; PMID 35096961
- ADAM17 (ADAM metallopeptidase domain 17): ExTRI2; PMID 22668812
- ROBO1 (roundabout guidance receptor 1): ExTRI2; PMID 24777813
- BCL2L12 (BCL2 like 12): ExTRI2; PMID 26082034
- CFL1 (cofilin 1): ExTRI2; PMID 36316865
- MIR488 (microRNA 488): ExTRI2; PMID 35571741
- IGF1R (insulin like growth factor 1 receptor): ExTRI2; PMID 24667580
- HEIH (hepatocellular carcinoma up-regulated EZH2-associated long non-coding RNA): ExTRI2; PMID 35173484
- ERBB2 (erb-b2 receptor tyrosine kinase 2): ExTRI2; PMID 21614691
- TAGLN2 (transgelin 2): ExTRI2; PMID 31144206
- PTGS2 (prostaglandin-endoperoxide synthase 2): ExTRI2; PMID 31570459
- MGP (matrix Gla protein): ExTRI2; PMID 21055170
- AIFM3 (AIF family member 3): ExTRI2; PMID 31088422
- PLAUR (plasminogen activator, urokinase receptor): ExTRI2; PMID 10934293
- CDR1-AS (CDR1 antisense RNA): ExTRI2; PMID 32667627
- USP37 (ubiquitin specific peptidase 37): ExTRI2; PMID 22615012
- MMP7 (matrix metallopeptidase 7): ExTRI2; PMID 25588786
- MIR300 (microRNA 300): ExTRI2; PMID 28272707
- KRAS (KRas proto-oncogene, GTPase): ExTRI2; PMID 32876508
- TYMP (thymidine phosphorylase): ExTRI2; PMID 19572207
- CXCR4 (C-X-C motif chemokine receptor 4): ExTRI2; PMID 23936528
